LINC00852 (Homo sapiens): relations recorded in Comparative Toxicogenomics Database

LINC00852 is affected by 17beta-estradiol [PMID 23019147]; Lactic Acid [PMID 30851411]; paracetamol [PMID 26690555]; sunitinib [PMID 31533062].